Automatic matches of the figure's words to Homo sapiens gene names (unchecked): MYF5, MYOD1, MYF6

Caption: Figure 1. The steps of myogenic differentiation. Myoblasts originate from the mesoderm and are converted to skeletal muscle lineage myoblasts after MyoD and Myf5 expression. First, myoblasts enter the cell cycle and proliferate. When the growth factor or mitogen from myoblast cultures is withdrawn, proliferating cells exit from the cell cycle and initiate differentiation. Myogenin and MRF4 are involved in the initiation of differentiation. In this step, myoblasts changed to an elongated shape and are called myocytes. Myocytes fuse with neighboring cells into multinucleated myotubes. The multinucleated myotubes express the muscle specific proteins, MHC (myosin heavy chain), muscle creatine kinase (MCK) and α-actin. The mature form of myotubes is turned to myofiber.
Paper: JAK-STAT pathway and myogenic differentiation. You-Na Jang, et al. JAKSTAT. 2013 Apr 1;2(2):e23282. PMC3710318, F1
Pathway figure: JAK-STAT pathway and myogenic differentiation
